MNXR203984: reaction in the MetaNetX namespace

Reaction: CO2 + 3-Oxooctanoyl-[acyl-carrier protein] + acyl carrier protein = Hexanoyl-ACP (n-C6:0ACP) + Malonyl-[acyl-carrier protein]
Not balanced or not checked.

The same reaction in each source database:
- VMH 3OAS80: h + Malonyl-[acyl-carrier protein] + Hexanoyl-ACP (n-C6:0ACP) => Carbon dioxide + acyl carrier protein + 3-Oxooctanoyl-[acyl-carrier protein]
